MNXR149553: isopropenylmethyloxepan-2-one lactonohydrolase

Reaction: (3S,6S)-6-isopropenyl-3-methyloxepan-2-one (MNXM5372) + H2O (WATER) = (5R)-6-Hydroxy-5-isopropenyl-2-methylhexanoate (MNXM8453)
Mass and charge balanced.
Compounds:
- (3S,6S)-6-isopropenyl-3-methyloxepan-2-one (MNXM5372; chebi:64231), C10H16O2, charge 0, SMILES C=C(C)[C@@H]1CC[C@H](C)C(=O)OC1
- H2O (WATER; mnx:WATER), H2O, charge 0, SMILES [H]O[H]
- (5R)-6-Hydroxy-5-isopropenyl-2-methylhexanoate (MNXM8453; chebi:241), C10H18O3, charge 0, SMILES C=C(C)[C@@H](CO)CCC(C)C(=O)O
EC numbers: 3.1.1.83 (monoterpene epsilon-lactone hydrolase)

The same reaction in each source database:
- KEGG R06391 (isopropenylmethyloxepan-2-one lactonohydrolase): (3S,6R)-6-Isopropenyl-3-methyl-2-oxo-oxepanone + H2O <=> (5R)-6-Hydroxy-5-isopropenyl-2-methylhexanoate
- MetaCyc RXN-9436: (3S,6R)-6-isopropenyl-3-methyloxepan-2-one + H2O => (5R)-6-hydroxy-5-isopropenyl-2-methylhexanoate + H+
- ModelSEED rxn25565 (RXN-9436.c): H2O + (3S,6R)-6-Isopropenyl-3-methyl-2-oxo-oxepanone = H+ + CPD-10071
- ModelSEED rxn39707 (isopropenylmethyloxepan-2-one lactonohydrolase): H2O + (3S,6R)-6-Isopropenyl-3-methyl-2-oxo-oxepanone = H+ + (5R)-6-Hydroxy-5-isopropenyl-2-methylhexanoate
